Participants:
- alachlor: CHEBI:2533; formula C14H20ClNO2, charge 0; SMILES CCc1cccc(CC)c1N(COC)C(=O)CCl
- O2 [dioxygen]: CHEBI:15379; formula O2, charge 0; SMILES O=O
- 2 x reduced [2Fe-2S]-[ferredoxin]: GENERIC:10001; reactive part [2Fe-2S](1+) (CHEBI:33738)
- 2 x H(+) [hydron]: CHEBI:15378; formula H, charge 1; SMILES [H+]
- methyl formate: CHEBI:77699; formula C2H4O2, charge 0; SMILES COC=O
- N-(2,6-diethylphenyl)-2-chloroacetamide: CHEBI:136492; formula C12H16ClNO, charge 0; SMILES CCc1cccc(CC)c1NC(=O)CCl
- H2O [water]: CHEBI:15377; formula H2O, charge 0; SMILES O
- 2 x oxidized [2Fe-2S]-[ferredoxin]: GENERIC:10000; reactive part [2Fe-2S](2+) (CHEBI:33737)
Reaction SMILES (left to right): CCC1=CC=CC(CC)=C1N(COC)C(=O)CCl.S1[Fe]S[Fe+]1.S1[Fe]S[Fe+]1.O=O.[H+].[H+]>>[H]C(=O)OC.CCC1=CC=CC(CC)=C1NC(=O)CCl.S1[Fe+]S[Fe+]1.S1[Fe+]S[Fe+]1.[H]O[H]
Status: approved, chemically balanced.

Enzymes curated in Swiss-Prot (1 proteins, 1 organisms):
- Rhizorhabdus wittichii (strain DC-6 / KACC 16600) (Sphingomonas wittichii): cndA, Chloroacetanilide N-alkylformylase, oxygenase component (A0A059WLZ7; experimental; PMID:24928877)

Literature: PMID:24928877

These participants make up RHEA:52208: alachlor + 2 reduced [2Fe-2S]-[ferredoxin] + O2 + 2 H(+) = methyl formate + N-(2,6-diethylphenyl)-2-chloroacetamide + 2 oxidized [2Fe-2S]-[ferredoxin] + H2O
Cross-references: MetaCyc RXN-17548
